DNAJC24: pathway-derived functional interactions
Reactome functional interaction network. Organism: Homo sapiens.

- DNAJC24 acts on [activation] DPH1, DPH2, DPH3, EEF2.